L20_leader regulon
Lactobacillus reuteri JCM 1112, RegPrecise 3

Biological process: Ribosome biogenesis
Regulator family: RF00558
Regulog: L20_leader - Lactobacillaceae
Regulator type: RNA regulatory element
Size: 3 genes in 1 operons
Method: comparative genomics reconstruction; positions are relative to the first gene's start codon

Regulated operons:
- infC-rpmI-rplT. Element: AAAGAAAAAGCAGAA... at -180 (score 57.8). Genes: infC (LAR_1175): Translation initiation factor 3; rpmI (LAR_1174): LSU ribosomal protein L35p; rplT (LAR_1173): LSU ribosomal protein L20p.
